One subsystem of iIS312_Epimastigote, a genome-scale metabolic model of Trypanosoma cruzi Dm28c: 4 reactions and 3 genes.

reaction | equation | compartment | EC | gene rule | PMID
Glutathione peridoxase | 2 Reduced glutathione + Hydrogen peroxide <-> Oxidized glutathione + 2 H2O | cytosol | 1.11.1.9 | TCDM_13950 or TCDM_14122 | -
Glutathione peroxidase  mitochondria | 2 Reduced glutathione + Hydrogen peroxide <-> Oxidized glutathione + 2 H2O | mitochondria | 1.11.1.9 | TCDM_13950 or TCDM_14122 | -
Glutathione peridoxase | 2 Reduced glutathione + Hydrogen peroxide <-> Oxidized glutathione + 2 H2O | peroxisome/glyoxysome | - | TCDM_13950 or TCDM_14122 | -
5-Oxoproline amidohydrolase (ATP-hydrolysing) (ir) | 5-Oxoproline + ATP C10H12N5O13P3 + 2 H2O -> ADP C10H12N5O10P2 + L-Glutamate + H+ + Phosphate | cytosol | 3.5.2.9 | TCDM_02419 | - Closed in the default model.

Genes: TCDM_13950, TCDM_14122, TCDM_02419

Subsystem: *Glutathione Metabolism